CSRP1 (cysteine and glycine-rich protein 1)
Signalling relations curated in SPIKE. Organism: Homo sapiens.

- Interacts with: EGFL7 (IP) [PMID 16713569]; DVL1 [PMID 17592114]; FHL2 (IP) [PMID 16713569]